Left side:
- N(6),N(6)-dimethyl-L-lysyl(56)-[histone H3]: GENERIC:20684; reactive part N(6),N(6)-dimethyl-L-lysine residue (CHEBI:61976, position 56)
- S-adenosyl-L-methionine [S-adenosyl-L-methionine zwitterion]: CHEBI:59789; formula C15H23N6O5S, charge 1; SMILES C[S+](CC[C@H]([NH3+])C(=O)[O-])C[C@H]1O[C@@H](n2cnc3c(N)ncnc32)[C@H](O)[C@@H]1O
Right side:
- N(6),N(6),N(6)-trimethyl-L-lysyl(56)-[histone H3]: GENERIC:20683; reactive part N(6),N(6),N(6)-trimethyl-L-lysine residue (CHEBI:61961, position 56)
- S-adenosyl-L-homocysteine [S-adenosyl-L-homocysteine zwitterion]: CHEBI:57856; formula C14H20N6O5S, charge 0; SMILES Nc1ncnc2c1ncn2[C@@H]1O[C@H](CSCC[C@H]([NH3+])C(=O)[O-])[C@@H](O)[C@H]1O
- H(+) [hydron]: CHEBI:15378; formula H, charge 1; SMILES [H+]
Reaction SMILES (left to right): *N[C@@H](CCCC[NH+](C)C)C(*)=O.C[S+](CC[C@H]([NH3+])C(=O)[O-])C[C@H]1O[C@@H](N2C=NC3=C2N=CN=C3N)[C@H](O)[C@@H]1O>>*N[C@@H](CCCC[N+](C)(C)C)C(*)=O.NC1=NC=NC2=C1N=CN2[C@@H]1O[C@H](CSCC[C@H]([NH3+])C(=O)[O-])[C@@H](O)[C@H]1O.[H+]
Status: approved, chemically balanced.

Literature: PMID:23451023

These participants make up RHEA:85923: N(6),N(6)-dimethyl-L-lysyl(56)-[histone H3] + S-adenosyl-L-methionine = N(6),N(6),N(6)-trimethyl-L-lysyl(56)-[histone H3] + S-adenosyl-L-homocysteine + H(+)
